CASPASE-9C: pathway-derived functional interactions
Reactome functional interaction network. Organism: Homo sapiens.

- CASPASE-9C acts on [activation] AAG1, AKT1, CASP3, CASP6, CASP7, EIF3A, EIF4A1, EIF4E, PTBP1.
- CASPASE-9C is acted on by [activation] BIRC3, CYCS, XIAP.
- CASPASE-9C is functionally linked, without direction, to [same complex, shared input] APAF1.
- CASPASE-9C is functionally linked, without direction, to [same reaction] MAPK3.